RHEA:82399: didehydrodemethylaltemicidin + reduced coenzyme F420-(gamma-L-Glu)(n) = demethylaltemicidin + oxidized coenzyme F420-(gamma-L-Glu)(n) + H(+)

Left side:
- didehydrodemethylaltemicidin: CHEBI:232321; formula C12H15N4O7S, charge -1; SMILES NC(=O)C1=CN=C[C@@H]2[C@H]1C[C@H](O)[C@@]2(NC(=O)CS(N)(=O)=O)C(=O)[O-]
- reduced coenzyme F420-(gamma-L-Glu)(n): POLYMER:14378; formula C19H22N3O12P(C5H6NO3)n, charge (-2)(-1)n; polymer of CHEBI:139511
Right side:
- demethylaltemicidin: CHEBI:232322; formula C12H17N4O7S, charge -1; SMILES NC(=O)C1=CNC[C@@H]2[C@H]1C[C@H](O)[C@@]2(NC(=O)CS(N)(=O)=O)C(=O)[O-]
- oxidized coenzyme F420-(gamma-L-Glu)(n): POLYMER:12939; formula C19H19N3O12P(C5H6NO3)n, charge (-3)(-1)n; polymer of CHEBI:133980
- H(+) [hydron]: CHEBI:15378; formula H, charge 1; SMILES [H+]
Status: approved, chemically balanced.
Cross-references: MetaCyc RXN-24587

Enzymes curated in Swiss-Prot (1 proteins, 1 organisms):
- Streptomyces sp: sbzF, Didehydrodemethylaltemicidin reductase (P0DY35; physiological direction left-to-right; experimental; PMID:34880494)

Literature: PMID:34880494
